1,6-anhydro-N-acetylmuramate degradation in Vibrio vulnificus (strain YJ016)

Class: Amino-sugar metabolism

Member: Anhydro-N-acetylmuramic acid kinase, gene anmK (VV0699), UniProt Q7MNL7, EC 2.7.1.170
  1,6-anhydro-N-acetyl-beta-muramate + ATP + H2O = N-acetyl-D-muramate 6-phosphate + ADP + H(+) [RHEA:24952]
  Evidence for the pathway: by sequence model
Member: N-acetylmuramic acid 6-phosphate etherase, gene murQ (VVA1667), UniProt Q7MBS3, EC 4.2.1.126
  N-acetyl-D-muramate 6-phosphate + H2O = N-acetyl-D-glucosamine 6-phosphate + (R)-lactate [RHEA:26410]
  Evidence for the pathway: by sequence model
